LOI1, pentatricopeptide repeat-containing protein LOI1 (Arabidopsis thaliana)

Lipid-related gene in the LIPID MAPS Proteome Database (LMP010749). Gene ID 827142. UniProt Q0WSH6.

Synonyms: DL3465W; FCAALL.335; LOI1; lovastatin insensitive 1; MEF11
Alternate names: pentatricopeptide repeat-containing protein LOI1
Summary: Encodes a pentatricopeptide (PPR) protein that binds single-stranded RNA. The N-terminal portion of the protein can localize to the mitochondria. Mutations in this gene make plants less sensitive to inhibitors of the MEP and MVA pathways of isoprenoid biosynthesis and increase the activity of HMG CoA reductase.
Function: Acts as a regulatory factor of isoprenoid biosynthesis. Could bind RNA. {ECO:0000269 PubMed:17213228}.
Similarity: Belongs to the PPR family. PCMP-H subfamily. {ECO:0000305}.
Similarity: Contains 14 PPR (pentatricopeptide) repeats. {ECO:0000255 PROSITE-ProRule:PRU00708}.
GO function: nucleotide binding (IEA); poly(G) binding (IDA)
GO process: isopentenyl diphosphate biosynthetic process, methylerythritol 4-phosphate pathway (IMP); isopentenyl diphosphate biosynthetic process, mevalonate pathway (IMP); regulation of catalytic activity (IMP); root development (IMP); sterol metabolic process (IMP)
GO component: mitochondrion (IDA)
Domains: Pentatricopeptide repeat; Tetratricopeptide-like helical domain